Target: CARD9
Organism: Homo sapiens
Identifier: Q9H257
Protein name: Caspase recruitment domain-containing protein 9

Regulation collected from pathway and interaction resources:
- PRKCD (Protein kinase C delta type) activates CARD9 [KEGG, PhosphoSite, REACH, Reactome, SIGNOR, Sparser, iPTMnet; PMID 22265677, 27926862, 29352133, 30906296, 33093067]
- TRIM62 (E3 ubiquitin-protein ligase TRIM62) activates CARD9 [HINT, Lit-BM-17, SIGNOR; PMID 26488816, 27779380, 29073062, 33093067]
- CSNK2A1 (Casein kinase II subunit alpha) inhibits CARD9 [InnateDB, PhosphoSite, SIGNOR, iPTMnet; PMID 17936701]
- VHL (von Hippel-Lindau disease tumor suppressor) inhibits CARD9 [InnateDB, SIGNOR; PMID 17936701]
- Signalling regulators without a cited paper, each activates CARD9: SYK [KEGG]
- Polyubiquitination at Lys125 by TRIM62 [SIGNOR; PMID 26488816]
- Ubiquitination at Lys125 by TRIM62 [SIGNOR; PMID 26488816]
- Phosphorylation at Thr231 by PRKCD [PhosphoSite, REACH, Reactome, SIGNOR, Sparser; PMID 22265677, 27926862, 29352133, 30906296, 33093067]
- Phosphorylation at Thr531 by CSNK2A1 [PhosphoSite, SIGNOR; PMID 17936701]
- Phosphorylation at Thr533 by CSNK2A1 [PhosphoSite, SIGNOR; PMID 17936701]
- Binding partners, no direction known: CARD9 [HINT, HPRD, HuRI, InnateDB; PMID 11053425, 30206119, 31296852, 35727133]; CCDC85B [HPRD, SPIKE; PMID 16189514]; FAM161A [HuRI, IntAct; PMID 25416956, 31515488]; KIAA0408 [HPRD, SPIKE; PMID 16189514]; NOD2 [InnateDB, Macrophage; PMID 17187069, 24960071]; PAK5 [HuRI, IntAct; PMID 25416956, 31515488]; PPP1R18 [HuRI, IntAct; PMID 25416956, 31515488]; TLE5 [InnateDB, IntAct; PMID 25416956, 31515488]; TRIM23 [InnateDB, IntAct; PMID 25416956, 31515488]; USP15 [HINT, IntAct; PMID 33093067, 25416956, 31515488]; VPS28 [HINT, IntAct; PMID 26871637]; ZNF572 [HuRI, IntAct; PMID 25416956, 31515488]; ZNF688 [HINT, HuRI; PMID 26871637]

Intercellular roles and location: intracellular